Text mining of the figure suggests these Homo sapiens genes: HBEGF, EGF, TGFA, IER2
Text mining of the figure suggests these Mus musculus genes: Hbegf, Egf, Tgfa, Ier2

Caption: The HER family comprises four members, each of which is activated by one or more of the 13 identified members of the epidermal growth factor (EGF) family of ligands (shown above each receptor). Receptor–ligand interactions lead to autophosphorylation of the receptor intracellular domain and the recruitment of downstream signalling components. Effectors of EGFR signalling include the MEK/ERK (MAPK kinase/extracellular signal-regulated kinase), PI3K (phosphatidylinositol-3-kinase) and JAK/STAT (Janus kinase/signal transducer and activator of transcription) pathways, whose combined activity regulates airway development and homeostasis. Healthy airways are lined by a tightly regulated epithelial barrier comprised of basal, mucosecretory and ciliated cell populations. In chronic respiratory disease, aberrant EGFR signalling can cause airway hyperproliferation (in red, left), increase mucus cell differentiation and mucus production (red, centre) and promote subepithelial fibrosis and excessive collagen deposition (red, right). TGF: transforming growth factor.
Paper: Targeting EGFR signalling in chronic lung disease: therapeutic challenges and opportunities. Sabari Vallath, et al. Eur Respir J. ;44(2):513-522. PMC4209854, F1
Pathway figure: EGFR signalling in chronic lung disease
